Candidate Homo sapiens genes, from OCR of the figure and alias matching: MFAP1, APRT, NT5C2, BRAP, HPRT1

Caption: Purine metabolic pathway. Purine bases derived from tissue Nucleic acids are reused through the salvage pathway. The enzyme hypoxanthine‐guanine phosphoribosyl transferase (HGPRT) salvages hypoxanthine to inosine monophosphate (IMP) and guanine to guanosine monophosphate (GMP). In a similar salvage pathway, adenine phosphoribosyl transferase (APRT) converts adenine to adenosine monophosphate (AMP). A small portion of urate overproduction owing to HGPRT deficiency and phosphoribosyl pyrophosphate (PRPP) synthetase (PRPPS) superactivity. Futhermore, the net degradation of ATP result in the accumulation of adenosine diphosphate (ADP) and adenosine monophosphate (AMP), which can be rapidly degraded to uric acid. Xanthine oxidase (XO) is the enzyme that catalyzes the oxidation of hypoxanthine to xanthine, and xanthine to uric acid
Paper: Study on the diagnosis of gout with xanthine and hypoxanthine. Yu Wang, et al. J Clin Lab Anal. 2019 Jun;33(5):e22868. PMC6595306, Figure 1
Pathway figure: Purine metabolic pathway
